AVE 0991
Mus musculus, Comparative Toxicogenomics Database, MeSH C469726

AVE 0991 results in increased expression of mRNA:
- Mas1 (PMID 25339356)
